The Flavanoid Permeability (FP) Family (TC 2.B.122)

Transporter Classification Database family. Class 2: Electrochemical Potential-driven Transporters; subclass 2.B: Nonribosomally synthesized porters.

The Flavanoid Permeability (FP) Family Transmembrane behaviors and quantitative structure-activity relationship of dietary flavonoids in the presence of intestinal digestive products from different plant carbohydrate sources has been investigated (Liu et al. 2023). The apparent permeability coefficients of some flavonoids could be significantly increased when digestion products from rice flour (RD) or wheat flour (WD) were present (p < 0.05), especially in the WD, potentially due to higher reducing sugar (p < 0.05). 3D-QSAR revealed that the hydrogen bond acceptor groups at positions 5 and 6 of ring A, small-volume groups at position 3', hydrophobic groups at position 4', and large-volume groups at position 5' of ring B increased the transmembrane transport of flavonoids in the WD. A hydrogen bond donor group at position 4' of ring B enhanced the transmembrane transport of flavonoid compounds in the RD (Liu et al. 2023).